MNXR149922: 6-deoxocathasterone:brassinosteroid C23alpha-hydroxylase

Reaction: 6-Deoxocathasterone (MNXM1371646) + O2 (MNXM735438) = 6-Deoxoteasterone (MNXM735213) + H2O (WATER)
Not balanced or not checked.
Compounds:
- 6-Deoxocathasterone (MNXM1371646; keggC:C15798), C28H50O2, charge 0, SMILES CC(C)[C@H](C)C[C@H](O)[C@@H](C)[C@H]1CCC2[C@@H]3CC[C@H]4C[C@@H](O)CC[C@]4(C)[C@H]3CC[C@@]21C
- O2 (MNXM735438; chebi:15379), O2, charge 0, SMILES O=O
- 6-Deoxoteasterone (MNXM735213; keggC:C15799), C28H50O3, charge 0, SMILES CC(C)[C@H](C)[C@@H](O)[C@H](O)[C@@H](C)[C@H]1CCC2[C@@H]3CC[C@H]4C[C@@H](O)CC[C@]4(C)[C@H]3CC[C@@]21C
- H2O (WATER; mnx:WATER), H2O, charge 0, SMILES [H]O[H]
EC numbers: 1.14.-.-

The same reaction in each source database:
- KEGG R07448 (6-deoxocathasterone:brassinosteroid C23alpha-hydroxylase): 6-Deoxocathasterone + Oxygen <=> 6-Deoxoteasterone + H2O
